Kirromycin biosynthetic gene cluster (DoBISCUIT) (part 2 of 2)

Organism: Streptomyces collinus; strain Tü365

- kirCII (Kirro_00340, AM746336 93687-95024, +): trans-acting acyltransferase. trans AT ethylmalonyl-CoA; 1.4 Other
  note: putative acyltransferase
  modules and substrates: 18 ethylmalonyl-CoA
  domain order (lower case is inactive): AT
  PMID 18291322: Molecular analysis of the kirromycin biosynthetic gene cluster revealed beta-alanine as precursor of the pyridone moiety. (Chem Biol. , 2008) PMID 21513880: Supramolecular templating in kirromycin biosynthesis: the acyltransferase KirCII loads ethylmalonyl-CoA extender onto a specific ACP of the trans-AT PKS. (Chem Biol. , 2011) PMID 23083014: Poly specific trans-acyltransferase machinery revealed via engineered acyl-CoA synthetases. (ACS Chem Biol. , 2013) PMID 24726832: Reprogramming acyl carrier protein interactions of an Acyl-CoA promiscuous trans-acyltransferase. (Chem Biol. , 2014) PMID 24871074: Comparative analysis of the substrate specificity of trans- versus cis-acyltransferases of assembly line polyketide synthases. (Biochemistry. , 2014) Curator's comment: [PMID: 18291322](2008) kirromycin生合成gene clusterの報告。 kirromycin生合成クラスター内に、AT motif(IPR014043)を持つのは3ORF。 kirro_00270(KirAVI) :cis AT(PKS) kirro_00300(KirCI) :trans AT   kirro_00340(KirCII) :trans AT  <-this ORF AT domainを1つ保存している。 配列解析から、KirCI_AT2はmalonyl-CoA specificity amino acid signatureに完全一致したが、KirCI_AT1は2つのよく保存されたアミノ酸がH91A,R117Qに変換されていた。 また、AT domainの系統樹から、KirCI,KirCII,KirCIIはそれぞれ異なる枝に属していたことから機能が異なると推測されている。 しかし、これらのdomainに関して機能解析実験はされていないため機能は不明なまま。 --- [PMID: 21513880](2011) KirCII 機能解析を報告。 KirCII 不活性株を用いて、機能解明のためin vitro ACP-loading assayを行っている。 KirCII の基質特異性、ACP-loading能力、様々なacyl carrier proteinのアセチル化に対するKirCII の能力を見ている。 trans-AT KirCII は、実験に用いたACPをloadするためにmalonyl-CoAあるいはmethylmalonyl-C
- kirHII (Kirro_00350, AM746336 95573-95016, -): hypothetical protein. 5.4 hypothetical protein
  PMID 18291322: Molecular analysis of the kirromycin biosynthetic gene cluster revealed beta-alanine as precursor of the pyridone moiety. (Chem Biol. , 2008) Curator's comment: kirromycin生合成gene clusterの報告。 KirHI-KirHVIの6 genesは、unknown function proteinと相同性を示す。 kirromycin生合成におけるこれらの機能はわかっていない。
- kirHIII (Kirro_00360, AM746336 95902-95570, -): hypothetical protein. 5.4 hypothetical protein
  PMID 18291322: Molecular analysis of the kirromycin biosynthetic gene cluster revealed beta-alanine as precursor of the pyridone moiety. (Chem Biol. , 2008) Curator's comment: kirromycin生合成gene clusterの報告。 KirHI-KirHVIの6 genesは、unknown function proteinと相同性を示す。 kirromycin生合成におけるこれらの機能はわかっていない。
- kirTI (Kirro_00370, AM746336 96856-95954, -): putative drug resistance transporter(fragment). 4.3 transport
  PMID 18291322: Molecular analysis of the kirromycin biosynthetic gene cluster revealed beta-alanine as precursor of the pyridone moiety. (Chem Biol. , 2008) Curator's comment: kirromycin生合成gene clusterの報告。 相同性から機能付けされているのみ。 Related Reference ACC P46105 NITE Actino_00140 PmId PMID 1878971: The act cluster contains regulatory and antibiotic export genes, direct targets for translational control by the bldA tRNA gene of Streptomyces. (Cell. , 1991) PMID 8636024: Production of actinorhodin-related "blue pigments" by Streptomyces coelicolor A3(2). (J Bacteriol. , 1996) PMID 17644591: Investigation of transcription repression and small-molecule responsiveness by TetR-like transcription factors using a heterologous Escherichia coli-based assay. (J Bacteriol. , 2007) PMID 17338074: Initiation of actinorhodin export in Streptomyces coelicolor. (Mol Microbiol. , 2007) Curator's comment: ACT22_STRCO Streptomyces coelicolor_actII-ORF2 drug resistance transporter [PMID: 1878971](1991) actinorhodin biosynthetic gene clusterのactII領域の解析論文。 ActII-ORF2は、排出によって抵抗性を与える膜貫通タンパクに似ている。 TMSs=13 actII-ORF1, actII-ORF2, or actII-ORF3の破壊はactinorhodin生合成を妨げない。 actII-ORF2/ORF3 mutationsは(たぶん酸性型の)抗生物質を細胞内に蓄積し、抗生物質排出が妨げられている。 確認しているのは青色色素として。 -- [PMID: 8636024](1996) double actII-ORF2/3 mutantはactinorhodin関連物質の細胞外排出が阻害される。 actII-ORF3 mutantは細胞外排出を阻害しないので、actII-ORF2が細胞外排出に不可欠。 actVA-ORF1 and actII-ORF2によってコードされるputative membrane proteinsはどちらも単独では青色色素排出できないので、これらは排出複合体の一部を形成するかもしれない。 -- [PMID: 17644591](2007)
- kirTII (Kirro_00380, AM746336 97618-96872, -): putative drug resistance transporter(fragment). 4.3 transport
  PMID 18291322: Molecular analysis of the kirromycin biosynthetic gene cluster revealed beta-alanine as precursor of the pyridone moiety. (Chem Biol. , 2008) Curator's comment: kirromycin生合成gene clusterの報告。 相同性から機能付けされているのみ。 Related Reference ACC P46105 NITE Actino_00140 PmId PMID 1878971: The act cluster contains regulatory and antibiotic export genes, direct targets for translational control by the bldA tRNA gene of Streptomyces. (Cell. , 1991) PMID 8636024: Production of actinorhodin-related "blue pigments" by Streptomyces coelicolor A3(2). (J Bacteriol. , 1996) PMID 17644591: Investigation of transcription repression and small-molecule responsiveness by TetR-like transcription factors using a heterologous Escherichia coli-based assay. (J Bacteriol. , 2007) PMID 17338074: Initiation of actinorhodin export in Streptomyces coelicolor. (Mol Microbiol. , 2007) Curator's comment: ACT22_STRCO Streptomyces coelicolor_actII-ORF2 drug resistance transporter [PMID: 1878971](1991) actinorhodin biosynthetic gene clusterのactII領域の解析論文。 ActII-ORF2は、排出によって抵抗性を与える膜貫通タンパクに似ている。 TMSs=13 actII-ORF1, actII-ORF2, or actII-ORF3の破壊はactinorhodin生合成を妨げない。 actII-ORF2/ORF3 mutationsは(たぶん酸性型の)抗生物質を細胞内に蓄積し、抗生物質排出が妨げられている。 確認しているのは青色色素として。 -- [PMID: 8636024](1996) double actII-ORF2/3 mutantはactinorhodin関連物質の細胞外排出が阻害される。 actII-ORF3 mutantは細胞外排出を阻害しないので、actII-ORF2が細胞外排出に不可欠。 actVA-ORF1 and actII-ORF2によってコードされるputative membrane proteinsはどちらも単独では青色色素排出できないので、これらは排出複合体の一部を形成するかもしれない。 -- [PMID: 17644591](2007)
- kirRI (Kirro_00390, AM746336 97990-97676, -): putative TetR family transcriptional regulator(fragment). 4.1 transcriptional regulator
  PMID 18291322: Molecular analysis of the kirromycin biosynthetic gene cluster revealed beta-alanine as precursor of the pyridone moiety. (Chem Biol. , 2008) Curator's comment: kirromycin生合成gene clusterの報告。 相同性から機能付けされているのみ。
- kirRII (Kirro_00400, AM746336 98383-98024, -): putative TetR family transcriptional regulator(fragment). 4.1 transcriptional regulator
  PMID 18291322: Molecular analysis of the kirromycin biosynthetic gene cluster revealed beta-alanine as precursor of the pyridone moiety. (Chem Biol. , 2008) Curator's comment: kirromycin生合成gene clusterの報告。 相同性から機能付けされているのみ。 Family/Domain FD IPR001647 Curator's comment: [IPR001647] Transcription regulator, TetR-like, DNA-binding, bacterial/archaeal (Domain)
- kirOII (Kirro_00410, AM746336 98503-99720, +): putative cytochrome P450. 3.3 modification reduction
  PMID 18291322: Molecular analysis of the kirromycin biosynthetic gene cluster revealed beta-alanine as precursor of the pyridone moiety. (Chem Biol. , 2008) Curator's comment: kirromycin生合成gene clusterの報告。 本ORFは機能解析実験されていない。 相同性より名付けられている。 KirOIとKirOIIが、C-16とC-30のhydroxylationに直接関与するかどうか、あるいは、tetrahydrofuran環の形成に関与するかを検証するためのmutation実験が今後行われると記述有り。 Related Reference ACC Q00441 PmId PMID 2011746: An erythromycin derivative produced by targeted gene disruption in Saccharopolyspora erythraea. (Science. , 1991) PMID 1732208: Characterization of Saccharopolyspora erythraea cytochrome P-450 genes and enzymes, including 6-deoxyerythronolide B hydroxylase. (J Bacteriol. , 1992) PMID 7749919: Structure of cytochrome P450eryF involved in erythromycin biosynthesis. (Nat Struct Biol. , 1995) Curator's comment: accharopolyspora erythraea_eryF(CYP107A1) 6-deoxyerythronolide B hydroxylase [PMID: 2011746](1991) eryF(CYP107)破壊で6-deoxyerythromycin A産生。 よってeryFは6-deoxyerythronolide B (DEB) hydroxylaseをコードし、DEB → erythronolide B (EB)への変換を担う。 通常はEBで働く酵素が代替基質DEBを加工できたのでC-6 OH基を欠いた生物学的に活性のあるerythromycin派生体が形成された。 --- [PMID: 1732208](1992) catalytically active cytochrome P-450 fractionより、majorなものとminorな種類の P-450 を精製し、各々の遺伝子orf405(major) とeryF(minor)の遺伝子をクローニングしている。また、各々の遺伝子をE. coliで発現させて活性を調べ、EryFは6-deoxyerythronolide B hydroxylase activityを持つのに対して、Orf405は6-deoxyerythronolide B hydroxylase activityを持たないこと、EryF, Orf405共に弱いながらも7-ethoxycoumarinのO-dealkylation活性を持つことが示されている。 --- [PMID: 7749919](1995) Sa
- kirHIV (Kirro_00420, AM746336 99761-100543, +): hypothetical protein. 5.4 hypothetical protein
  PMID 18291322: Molecular analysis of the kirromycin biosynthetic gene cluster revealed beta-alanine as precursor of the pyridone moiety. (Chem Biol. , 2008) Curator's comment: kirromycin生合成gene clusterの報告。 KirHI-KirHVIの6 genesは、unknown function proteinと相同性を示す。 kirromycin生合成におけるこれらの機能はわかっていない。
- kirHV (Kirro_00430, AM746336 100540-100935, +): hypothetical protein. 5.4 hypothetical protein
  PMID 18291322: Molecular analysis of the kirromycin biosynthetic gene cluster revealed beta-alanine as precursor of the pyridone moiety. (Chem Biol. , 2008) Curator's comment: kirromycin生合成gene clusterの報告。 KirHI-KirHVIの6 genesは、unknown function proteinと相同性を示す。 kirromycin生合成におけるこれらの機能はわかっていない。
- kirN (Kirro_00440, AM746336 100994-102361, +): putative crotonyl-CoA reductase. ethylmalonyl-CoA; 2.1 modification addition of extender units; EC 1.3.1.-
  PMID 18291322: Molecular analysis of the kirromycin biosynthetic gene cluster revealed beta-alanine as precursor of the pyridone moiety. (Chem Biol. , 2008) Curator's comment: kirromycin生合成gene clusterの報告。 相同性から機能付けしている。 KirNは前駆体butyryl-CoAを十分量生産するために要求され、引き続きethylmalonyl-CoAのカルボキシル化を引き起こすと予測している。 Related Reference ACC Q53865 PmId PMID 8521864: Purification of crotonyl-CoA reductase from Streptomyces collinus and cloning, sequencing and expression of the corresponding gene in Escherichia coli. (Eur J Biochem. , 1995) Curator's comment: Streptomyces collinus Crotonyl CoA reductase(ccr) 分子量からおそらくhomodimerで機能していると考えられる。 E.coli でcloning、発現、精製し、活性をみている。crotonyl-CoAとenoyl-CoA(C4)には高い基質特異性を見せるが、enoyl- CoA thioester, acryloyl-CoAのような短鎖(C3)には測定可能な活性はみられなかった。 ACC Q9RNU6 PmId PMID 10542184: Role of crotonyl coenzyme A reductase in determining the ratio of polyketides monensin A and monensin B produced by Streptomyces cinnamonensis. (J Bacteriol. , 1999) Curator's comment: Streptomyces cinnamonensis Crotonyl-CoA reductase(ccr) S. cinnamonensis_ccr、そのS. cinnamonensisで異種性発現させたS. collinus_ccr、ccr-disrupted mutantなどでCCR activity測定あり。 monensin A/monensin Bの比率は、CCR活性のレベルと、CCRの基質であるcrotonyl-CoAの両方に依存する。 ACC B8XVS5 PmId PMID 17548827: Synthesis of C5-dicarboxylic acids from C2-units involving crotonyl-CoA carboxylase/reductase: the ethylmalonyl-CoA pathway. (Proc Natl Acad Sci U S A. , 2007) PMID 19458256: Carboxylation mechanism and stereochemistry of crotonyl-CoA carboxylase/reductase, a carbo
- kirHVI (Kirro_00450, AM746336 102358-103203, +): hypothetical protein. 5.4 hypothetical protein
  PMID 18291322: Molecular analysis of the kirromycin biosynthetic gene cluster revealed beta-alanine as precursor of the pyridone moiety. (Chem Biol. , 2008) Curator's comment: kirromycin生合成gene clusterの報告。 KirHI-KirHVIの6 genesは、unknown function proteinと相同性を示す。 kirromycin生合成におけるこれらの機能はわかっていない。
- kirE (Kirro_00460, AM746336 103763-103254, -): putative acetyltransferase. 5.1 general function
  PMID 18291322: Molecular analysis of the kirromycin biosynthetic gene cluster revealed beta-alanine as precursor of the pyridone moiety. (Chem Biol. , 2008) Curator's comment: kirromycin生合成gene clusterの報告。 kirE: Acetyltransferase, GNAT family GCN5-related N-acetyltransferase domainを持つORF。 同じdomainを持つPKSの機能解析より、PKS loading moduleのACPへのacetyl-CoA starter unitのloadingに関与しているかもしれないと考察している。 このORFについて機能解析実験はされていない。 Family/Domain FD IPR000182 Curator's comment: [IPR000182] GCN5-related N-acetyltransferase (Domain)
- Kirro_00470 (AM746336 105617-113008, +): non-ribosomal peptide synthetase. 1.2 NRPS
  PMID 18291322: Molecular analysis of the kirromycin biosynthetic gene cluster revealed beta-alanine as precursor of the pyridone moiety. (Chem Biol. , 2008) Curator's comment: kirromycin生合成gene clusterの報告。 orf(+1)と本文中呼んでいる。 orf(+1)とorf(+6)-(+8)は1881bpのnon coding sequence gapによって離れているがNRPSを形成していると記述あり。 orf(+1)欠損株作製し、kirromycin生産に影響しなかったことからkirromycin生産に関与しないと考察している。
- Kirro_00480 (Kirro_00480, AM746336 113005-114624, +): ; EC 4.3.2.1
- Kirro_00490 (Kirro_00490, AM746336 114624-115607, +): 
- Kirro_00500 (Kirro_00500, AM746336 115610-117883, +): 
- Kirro_00510 (Kirro_00510, AM746336 117976-118200, +): 
- Kirro_00520 (Kirro_00520, AM746336 118193-120250, +): 
  PMID 18291322: Molecular analysis of the kirromycin biosynthetic gene cluster revealed beta-alanine as precursor of the pyridone moiety. (Chem Biol. , 2008) Curator's comment: kirromycin生合成gene clusterの報告。 orf(+6)と本文中呼んでいる。 Kirromycin Biosynthesis Gene Clusterのクローニングで一緒に取れてきた領域のORF。 orf(+1)欠損株作製し、kirromycin生産に影響しないことから、Kirromycin生合成にはおそらく関与していないと考察している。 また、orf(+1)とorf(+6)-(+8)で1881bpのnon coding sequence gapによって離れているがNRPSを形成していると記述あり。
- Kirro_00530 (Kirro_00530, AM746336 120247-123468, +): 
- Kirro_00540 (Kirro_00540, AM746336 123771-127067, +): 
- Kirro_00550 (Kirro_00550, AM746336 127105-128673, +): 
- Kirro_00560 (Kirro_00560, AM746336 128736-130043, +): 
- Kirro_00570 (Kirro_00570, AM746336 130366-130037, -): 
- Kirro_00580 (Kirro_00580, AM746336 130516-131550, +): 

PKS Type: Trans-AT, PKS-NRPS hybrid
Starter Unit: acetyl-CoA
Chain Length: 15
Sugar Unit: none
Classification: Peptide-Polyketide Hybrid
Activity: Antibacterial
Composition: C43H60N2O12, Kirromycin

References
Molecular analysis of the kirromycin biosynthetic gene cluster revealed beta-alanine as precursor of the pyridone moiety. Weber T, Laiple KJ, Pross EK, Textor A, Grond S, Welzel K, Pelzer S, Vente A, Wohlleben W. Chem Biol. 15 (2008) 175-88, PMID 18291322
The kirromycin gene cluster of Streptomyces collinus Tu 365 codes for an aspartate-alpha-decarboxylase, KirD, which is involved in the biosynthesis of the precursor beta-alanine. Laiple KJ, Hartner T, Fiedler HP, Wohlleben W, Weber T. J Antibiot (Tokyo). 62 (2009) 465-8, PMID 19609288
The phosphopantetheinyl transferase KirP activates the ACP and PCP domains of the kirromycin NRPS/PKS of Streptomyces collinus Tu 365. Pavlidou M, Pross EK, Musiol EM, Kulik A, Wohlleben W, Weber T. FEMS Microbiol Lett. 319 (2011) 26-33, PMID 21401713
Supramolecular templating in kirromycin biosynthesis: the acyltransferase KirCII loads ethylmalonyl-CoA extender onto a specific ACP of the trans-AT PKS. Musiol EM, Hartner T, Kulik A, Moldenhauer J, Piel J, Wohlleben W, Weber T. Chem Biol. 18 (2011) 438-44, PMID 21513880
Poly specific trans-acyltransferase machinery revealed via engineered acyl-CoA synthetases. Koryakina I, McArthur J, Randall S, Draelos MM, Musiol EM, Muddiman DC, Weber T, Williams GJ. ACS Chem Biol. 8 (2013) 200-8, PMID 23083014
The AT(2) domain of KirCI loads malonyl extender units to the ACPs of the kirromycin PKS. Musiol EM, Greule A, Hartner T, Kulik A, Wohlleben W, Weber T. Chembiochem. 14 (2013) 1343-52, PMID 23828654
Complete genome sequence of the kirromycin producer Streptomyces collinus Tu 365 consisting of a linear chromosome and two linear plasmids. Ruckert C, Szczepanowski R, Albersmeier A, Goesmann A, Iftime D, Musiol EM, Blin K, Wohlleben W, Puhler A, Kalinowski J, Weber T. J Biotechnol. 168 (2013) 739-40, PMID 24140291
Reprogramming acyl carrier protein interactions of an Acyl-CoA promiscuous trans-acyltransferase. Ye Z, Musiol EM, Weber T, Williams GJ. Chem Biol. 21 (2014) 636-46, PMID 24726832
Comparative analysis of the substrate specificity of trans- versus cis-acyltransferases of assembly line polyketide synthases. Dunn BJ, Watts KR, Robbins T, Cane DE, Khosla C. Biochemistry. 53 (2014) 3796-806, PMID 24871074
Discovery of a new family of Dieckmann cyclases essential to tetramic acid and pyridone-based natural products biosynthesis. Gui C, Li Q, Mo X, Qin X, Ma J, Ju J. Org Lett. 17 (2015) 628-31, PMID 25621700